Reaction: ATP + positively supercoiled linear DNA <-> ADP + Phosphate + relaxed linear DNA (SABIO-RK)
MetaNetX Reaction: MNXR172896

Drosophila melanogaster: DNA topoisomerase (ATP-hydrolysing) (EC 5.6.2.2).
  - positively supercoiled linear DNA + ATP => relaxed linear DNA + Phosphate + ADP; rate law Michaelis-Menten; pH 8, 25 °C; concentration(Mg2+) 0.005 M, Km(ATP) 0.00027 ± 4e-05 M, concentration(ATP) 0 to 0.001 M
Also curated for: Drosophila melanogaster EC 5.6.2.2 DNA topoisomerase (ATP-hydrolysing) (PMID 10786800).